microRNA: hsa-miR-1199-5p
Species: Homo sapiens
Database: miRTarBase
Content: experimentally tested microRNA to target interactions; genes are those of the organism named

Weak evidence from HITS-CLIP, PMID 19536157 (17):
ANKRD18A, ATP9A, CBLL1, CD109, CHMP3, CORO1C, CYB5R4, NPTX2, OTUD4, PAQR7, RNF103-CHMP3, RXFP4, SLC9A8, SYNJ2BP, TBC1D10B, VKORC1, XPOT

Weak evidence from HITS-CLIP, PMID 21572407 (1):
- RAI1 (retinoic acid induced 1)

Weak evidence from HITS-CLIP, PMID 23313552 (7):
- CYB561 (cytochrome b561)
- GFPT1 (glutamine--fructose-6-phosphate transaminase 1)
- GTF3C4 (general transcription factor IIIC subunit 4)
- RREB1 (ras responsive element binding protein 1)
- TAX1BP3 (Tax1 binding protein 3)
- TEX261 (testis expressed 261)
- ZNF107 (zinc finger protein 107)

Weak evidence from HITS-CLIP, PMID 23706177 (2):
- ZNF852 (zinc finger protein 852)
- MUC20 (mucin 20, cell surface associated)

Weak evidence from HITS-CLIP, PMID 23824327 (12):
CCL22 GRWD1 ISG20L2 KLHL21 KRTAP5-9 PFKM QSOX2 TEX9 TOMM20 TRUB2 ZNF175 ZNF512B

Weak evidence from HITS-CLIP, PMID 27418678 (1):
- ZXDA (zinc finger X-linked duplicated A)

Weak evidence from HITS-CLIP, PMID 28735896 (1):
- APLN (apelin)

Weak evidence from PAR-CLIP, PMID 20371350 (5):
DNAJC10, FADS6, PCARE, TRIB1, ZBTB18

Weak evidence from PAR-CLIP, PMID 21572407 (3):
PIP5K1C, UBE2Z, LUZP1

Weak evidence from PAR-CLIP, PMID 22012620 (7):
- CCND2 (cyclin D2)
- FAM168B (family with sequence similarity 168 member B)
- GRIN2B (glutamate ionotropic receptor NMDA type subunit 2B)
- PATE2 (prostate and testis expressed 2)
- PKP1 (plakophilin 1)
- PLA2G4D (phospholipase A2 group IVD)
- TAB3 (TGF-beta activated kinase 1 (MAP3K7) binding protein 3)

Weak evidence from PAR-CLIP, PMID 22100165 (1):
- OAS2 (2'-5'-oligoadenylate synthetase 2)

Weak evidence from PAR-CLIP, PMID 22291592 (2):
RGS11, KREMEN1

Weak evidence from PAR-CLIP, PMID 23446348 (13):
MFN2, AP3S2, ARPIN-AP3S2, PFN2, IRF4, CAMSAP1, KCNK6, SLC67A2, MTRNR2L6, KPNA3, GATAD2B, TCF23, TP53INP2

Weak evidence from PAR-CLIP, PMID 23592263 (2):
- BTG2 (BTG anti-proliferation factor 2)
- TDRKH (tudor and KH domain containing)

Weak evidence from PAR-CLIP, PMID 23708386 (1):
- USP46 (ubiquitin specific peptidase 46)

Weak evidence from PAR-CLIP, PMID 26701625 (5):
- FBRS (fibrosin)
- NFIX (nuclear factor I X)
- NKD1 (NKD inhibitor of Wnt signaling pathway 1)
- NUP62 (nucleoporin 62)
- PWWP3A (PWWP domain containing 3A, DNA repair factor)

Weak evidence from PAR-CLIP, PMID 27292025 (5):
PER1, CELF1, RNF24, FBXO33, RAB42
